# Cdk5-Cdk5r1-Pctk1 complex

Organism: Mus musculus
Source: CORUM
Purification: pull down
Reference: PMID 12084709

The authors show that Pctaire1 can be phosphorylated by the Cdk5/p25 complex, and serine 95 is the major phosphorylation site. In brain and muscle of Cdk5 None mice, Pctaire1 activity is significantly reduced.

Subunits (3):
- Cdk16 (cyclin dependent kinase 16): Cyclin-dependent kinase 16
- Cdk5r1 (cyclin dependent kinase 5, regulatory subunit 1): Cyclin-dependent kinase 5 activator 1
- Cdk5 (cyclin dependent kinase 5): Cyclin-dependent-like kinase 5

Functions: kinase activator activity
